# icd to mdh operon

Organism: Bacillus subtilis 168
Source: SubtiWiki

Genes in order:
1. icd (BSU_29130): isocitrate dehydrogenase
2. mdh (BSU_29120): malate dehydrogenase

Repressed by: ccpA, ccpC
Mrna stability control: citB
Sigma factor: sigA
